A biochemical reaction

[Equation]
UDP-4-dehydro-6-deoxy-D-glucose <=> UDP-4-keto-rhamnose

[Compounds]
* UDP-4-dehydro-6-deoxy-D-glucose (C04089, C15H22N2O16P2)
* UDP-4-keto-rhamnose (C17328, C15H22N2O16P2)

[Substrate-product pairs]
* UDP-4-dehydro-6-deoxy-D-glucose / UDP-4-keto-rhamnose (RC01531)

[Pathways]
* Biosynthesis of various nucleotide sugars (map00541)
* Metabolic pathways (map01100)
* Biosynthesis of nucleotide sugars (map01250)

[Modules]
* UDP-L-Rha biosynthesis, UDP-Glc => UDP-L-Rha (M01021)

Name of this reaction: UDP-4-dehydro-6-deoxy-glucose 3,5-epimerase
KEGG reaction R08704

[Enzymes]
* (EC 1.1.1.-)
* (EC 5.1.3.-)

[Orthologs]
* 3,5-epimerase/4-reductase (UER1, K12451): Arabidopsis NRS/ER

[Comment]
* the first step of two-step reaction (ec 1.1.1.-, see R03879, R08704+R08705)
* subsequently R08705 (ec 1.1.1.-)
